Pathway figure: Research progress of signaling pathways of the natural substances intervene dyslipidemia (Review)
Paper: Research progress of signaling pathways of the natural substances intervene dyslipidemia (Review). Ningning Cao, et al. Exp Ther Med. 2022 Aug;24(2):494. PMC9257764, F4
Automatic matches of the figure's words to Homo sapiens gene names (unchecked): INS, FOXO1, PDK1

Caption: FOXO signaling pathway in dyslipidemia. FOXO1 regulates lipid metabolism by promoting the expression of MTP and APOC-III. Arrows represent stimulatory modifications. The picture was generated using Adobe Illustrator CC version 23.0 (Adobe Systems, Inc.). INS, insulin; INR, insulin receptor; IRS, insulin receptor substrate; PI3K, phosphoinositide 3-kinase; PIP3, phosphatidylinositol 3,4,5-triphosphate; PDK1, phosphoinositide-dependent kinase 1; FOXO1, forkhead box subgroup O1; MTP, microsomal triglyceride transfer protein; APOC-III, apolipoprotein C-III.
